Chlamydia pneumoniae Inclusion Membrane Protein Cpn1027 Interacts with Host Cell Wnt Signaling Pathway Regulator Cytoplasmic Activation/Proliferation-Associated Protein 2 (Caprin2)
The Chlamydia pneumoniae Inclusion Membrane Protein Cpn1027 Interacts with Host Cell Wnt Signaling Pathway Regulator Cytoplasmic Activation/Proliferation-Associated Protein 2 (Caprin2). Rhonda Flores, et al. PLoS One. 2015;10(5):e0127909. PMC4440618, Fig 5

A. In the absence of Wnt signals, cytosolic β-catenin is degraded by a β-catenin destruction complex composed of Axin, adenomatosis polyposis coli (APC), glycogen synthase kinase 3β (GSK3β) and casein kinase 1α (CK1α). Both GSK3β and CK1α can phosphorylate β-catenin, which triggers ubiquitination and subsequent degradation of β-catenin by proteasomes. B. The Wnt signaling pathway is activated by binding of Wnt ligands, to Frizzled and LRP5/6 at the cell surface. LRP5/6 is activated by phosphorylation, which recruits the β-catenin destruction complex to the plasma membrane. The cytoplasmic activation/proliferation-associated protein 2 (Caprin2) facilitates LRP5/6 phosphorylation by GSK3β and enhances the interaction between Axin and the cytoplasmic tail of LRP5/6, which promotes the sequestration of the β-catenin destruction complex. The cytoplasmic pool of β-catenin rises and translocates into the nucleus, where it binds to the TCF/LEF family of transcription factors, displacing co-repressors Groucho and HDAC and acts as a co-activator to stimulate the transcription of anti-apoptotic, Bcl-2. C. In the C. pneumoniae AR39-infected cells, signalosomes are formed around the inclusion possibly through the chlamydial Inc protein Cpn1027 interacting with the β-catenin destruction complex, composed of Caprin2, Axin, GSK3β and CKIα resulting in the activation of the Wnt signaling transduction pathway in the absence of extracellular stimulation of Wnt. This leads to an increase in the cytoplasmic pool of β-catenin, nuclear β-catenin and membrane-associated β-catenin. The β-catenin-transactivated anti-apoptosis genes may promote the survival of the C. pneumoniae AR39-infected cells, hence the survival of AR39.

Possible Homo sapiens genes, matched automatically to the figure's text: CAPRIN2, APC, CTNNB1, CDH1, LRP6, LRP5
